Methylcholanthrene
Salmo salar, Comparative Toxicogenomics Database, MeSH D008748

Methylcholanthrene results in increased expression of mRNA:
- CYP1A (PMID 20946947)
